Gibberellin A24
KEGG compound C11861

Properties
Formula: C20H26O5
Exact mass: 346.1780
Mol weight: 346.42

Reactions
Gibberellin A15 open lactone + 2-Oxoglutarate + Oxygen <=> Gibberellin A24 + Succinate + CO2 + H2O (R06323, EC 1.14.11.12)
Gibberellin A24 <=> Gibberellin A9 + CO2 (R06326, EC 1.14.11.12)
Gibberellin A24 <=> Gibberellin A19 (R06331)
Gibberellin A24 + 2-Oxoglutarate + Oxygen <=> Gibberellin A36 + Succinate + CO2 (R06335)

Pathways
Diterpenoid biosynthesis (map00904)
Metabolic pathways (map01100)
Biosynthesis of secondary metabolites (map01110)

Modules
Gibberellin A4/A1 biosynthesis, plants, GA12/GA53 => GA4/GA1 (M00928)

Classification
Lipids > PR  Prenol lipids > PR01 Isoprenoids > PR0104 C20 isoprenoids (diterpenes) > PR010417 Gibberellins
Phytochemical compounds > Terpenoids > Diterpenoids (C20) > Gibberellins

Cross-references
CAS: 19427-32-8
PubChem: 14023
LIPIDMAPS: LMPR0104170018
KNApSAcK: C00000024
NIKKAJI: J4.752J
